A biochemical reaction

Equation
(Indol-3-yl)acetyl-L-aspartate + H2O <=> Indole-3-acetate + L-Aspartate

Compounds
* H2O (C00001, H2O)
* L-Aspartate (C00049, C4H7NO4)
* Indole-3-acetate (C00954, C10H9NO2)
* (Indol-3-yl)acetyl-L-aspartate (C22224, C14H14N2O5)

Substrate-product pairs
* L-Aspartate / (Indol-3-yl)acetyl-L-aspartate (RC00064)
* Indole-3-acetate / (Indol-3-yl)acetyl-L-aspartate (RC00090)

The reaction described above: (indol-3-yl)acetyl-L-aspartate amidohydrolase
KEGG reaction R12513

Enzymes
* (indol-3-yl)acetyl-L-aspartate hydrolase (EC 3.5.1.134)
